Dinoprostone
Sus scrofa, Comparative Toxicogenomics Database, MeSH D015232

Interactions in context:
- [15-Hydroxy-11 alpha,9 alpha-(epoxymethano)prosta-5,13-dienoic Acid co-treated with EDN1 protein] results in decreased chemical synthesis of Dinoprostone (PMID 16325014)
- OXT protein results in increased abundance of Dinoprostone (PMID 21370738)
- OXT protein results in increased secretion of Dinoprostone (PMID 16997130)
- Progesterone inhibits the reaction [OXT protein results in increased secretion of Dinoprostone] (PMID 16997130)
- PLA2G1B protein results in increased chemical synthesis of Dinoprostone (PMID 10706128)
- alpha-Linolenic Acid inhibits the reaction [[Polychlorinated Biphenyls results in increased activity of PTGS2 protein] which results in increased chemical synthesis of Dinoprostone] (PMID 18155686)
- Linoleic Acid promotes the reaction [[Polychlorinated Biphenyls results in increased activity of PTGS2 protein] which results in increased chemical synthesis of Dinoprostone] (PMID 18155686)
- Polychlorinated Biphenyls promotes the reaction [[Linoleic Acid results in increased activity of PTGS2 protein] which results in increased chemical synthesis of Dinoprostone] (PMID 18155686)
- [Polychlorinated Biphenyls results in increased activity of PTGS2 protein] which results in increased chemical synthesis of Dinoprostone (PMID 18155686)
- Resveratrol inhibits the reaction [PTGS2 protein results in increased chemical synthesis of Dinoprostone] (PMID 20825639)

Effects on cell and tissue processes:
- Dinoprostone results in increased transepithelial transport, in Endometrium, Epithelial Cells, Cells, Cultured (PMID 18492821)
- [Dinoprostone results in increased transepithelial transport] which results in increased transport of Anions, in Endometrium, Epithelial Cells, Cells, Cultured (PMID 18492821)
